MNXR178950: TRANS-RXNBWI-115534.ce

Reaction: Cations [side 1] = Cations [side 2]
Mass and charge balanced. Transport between compartments.
Compounds:
- Cations (MNXM162499; seedM:cpd29190)

The same reaction in each source database:
- ModelSEED rxn29669 (TRANS-RXNBWI-115534.ce): Cations [outside] = Cations [inside]
